methanandamide
Mus musculus, Comparative Toxicogenomics Database, MeSH C088155

Interactions in context:
- methanandamide binds to and results in increased activity of CNR2 protein (PMID 27194477)

Effects on cell and tissue processes:
- [methanandamide binds to and results in increased activity of CNR2 protein] inhibits the reaction [Colforsin results in increased activation of adenylate cyclase activity], in HEK293 Cells (PMID 27194477)
- [methanandamide binds to and results in increased activity of CNR2 protein] inhibits the reaction [[Colforsin results in increased activation of adenylate cyclase activity] which results in increased abundance of Cyclic AMP], in HEK293 Cells (PMID 27194477)
- [methanandamide binds to and results in increased activity of CNR2 protein] which results in increased adenylate cyclase-inhibiting G protein-coupled acetylcholine receptor signaling pathway, in HEK293 Cells (PMID 27194477)
- (3R)-((2,3-dihydro-5-methyl-3-((4-morpholinyl)methyl)pyrrolo-(1,2,3-de)-1,4-benzoxazin-6-yl)(1-naphthalenyl))methanone inhibits the reaction [[methanandamide results in increased ATP export] which results in increased secretion of Adenosine Triphosphate], in Hippocampus, Astrocytes (PMID 27757991)
- (3R)-((2,3-dihydro-5-methyl-3-((4-morpholinyl)methyl)pyrrolo-(1,2,3-de)-1,4-benzoxazin-6-yl)(1-naphthalenyl))methanone inhibits the reaction [[methanandamide results in increased glutamate secretion] which results in increased secretion of Glutamic Acid], in Hippocampus, Astrocytes (PMID 27757991)
- methanandamide inhibits the reaction [[amyloid beta-protein (25-35) results in increased import into cell] which results in increased uptake of Ethidium], in Cerebral Cortex, Astrocytes, Cells, Cultured (PMID 27757991)
- methanandamide inhibits the reaction [[amyloid beta-protein (25-35) results in increased import into cell] which results in increased uptake of Ethidium], in Hippocampus, Astrocytes (PMID 27757991)
- methanandamide inhibits the reaction [[amyloid beta-protein (25-35) results in increased import into cell] which results in increased uptake of Ethidium], in CA1 Region, Hippocampal, Pyramidal Cells (PMID 27757991)
- Rimonabant inhibits the reaction [methanandamide inhibits the reaction [[amyloid beta-protein (25-35) results in increased import into cell] which results in increased uptake of Ethidium]], in Cerebral Cortex, Astrocytes, Cells, Cultured (PMID 27757991)
- Rimonabant inhibits the reaction [methanandamide inhibits the reaction [[amyloid beta-protein (25-35) results in increased import into cell] which results in increased uptake of Ethidium]], in Hippocampus, Astrocytes (PMID 27757991)
- Rimonabant inhibits the reaction [methanandamide inhibits the reaction [[amyloid beta-protein (25-35) results in increased import into cell] which results in increased uptake of Ethidium]], in CA1 Region, Hippocampal, Pyramidal Cells (PMID 27757991)
- SR 144528 inhibits the reaction [methanandamide inhibits the reaction [[amyloid beta-protein (25-35) results in increased import into cell] which results in increased uptake of Ethidium]], in Hippocampus, Astrocytes (PMID 27757991)
- methanandamide results in increased long-term synaptic depression, in Ventral Tegmental Area, GABAergic Neurons (PMID 29038246)
- methanandamide affects negative regulation of cell population proliferation, in Embryo, Mammalian, Tumor Cells, Cultured (PMID 23552853)
- methanandamide inhibits the reaction [amyloid beta-protein (25-35) results in increased neuron death], in CA1 Region, Hippocampal, Pyramidal Cells (PMID 27757991)
- [Rimonabant co-treated with SR 144528] inhibits the reaction [methanandamide inhibits the reaction [amyloid beta-protein (25-35) results in increased neuron death]], in CA1 Region, Hippocampal, Pyramidal Cells (PMID 27757991)
- Rimonabant inhibits the reaction [methanandamide inhibits the reaction [amyloid beta-protein (25-35) results in increased neuron death]], in CA1 Region, Hippocampal, Pyramidal Cells (PMID 27757991)
- SR 144528 inhibits the reaction [methanandamide inhibits the reaction [amyloid beta-protein (25-35) results in increased neuron death]], in CA1 Region, Hippocampal, Pyramidal Cells (PMID 27757991)
- methanandamide affects positive regulation of apoptotic process, in Embryo, Mammalian, Tumor Cells, Cultured (PMID 23552853)
- methanandamide affects positive regulation of cellular response to oxidative stress, in Embryo, Mammalian, Tumor Cells, Cultured (PMID 23552853)
- methanandamide affects positive regulation of necrotic cell death, in Embryo, Mammalian, Tumor Cells, Cultured (PMID 23552853)
- methanandamide affects response to toxic substance, in Embryo, Mammalian, Tumor Cells, Cultured (PMID 23552853)
- methanandamide inhibits the reaction [[amyloid beta-protein (25-35) results in increased wide pore channel activity] which results in increased uptake of Ethidium], in Cerebral Cortex, Astrocytes, Cells, Cultured (PMID 27757991)
- methanandamide inhibits the reaction [[amyloid beta-protein (25-35) results in increased wide pore channel activity] which results in increased uptake of Ethidium], in Hippocampus, Astrocytes (PMID 27757991)
- methanandamide inhibits the reaction [[amyloid beta-protein (25-35) results in increased wide pore channel activity] which results in increased uptake of Ethidium], in CA1 Region, Hippocampal, Pyramidal Cells (PMID 27757991)
- Rimonabant inhibits the reaction [methanandamide inhibits the reaction [[amyloid beta-protein (25-35) results in increased wide pore channel activity] which results in increased uptake of Ethidium]], in Cerebral Cortex, Astrocytes, Cells, Cultured (PMID 27757991)
- Rimonabant inhibits the reaction [methanandamide inhibits the reaction [[amyloid beta-protein (25-35) results in increased wide pore channel activity] which results in increased uptake of Ethidium]], in Hippocampus, Astrocytes (PMID 27757991)
- Rimonabant inhibits the reaction [methanandamide inhibits the reaction [[amyloid beta-protein (25-35) results in increased wide pore channel activity] which results in increased uptake of Ethidium]], in CA1 Region, Hippocampal, Pyramidal Cells (PMID 27757991)
- SR 144528 inhibits the reaction [methanandamide inhibits the reaction [[amyloid beta-protein (25-35) results in increased wide pore channel activity] which results in increased uptake of Ethidium]], in Hippocampus, Astrocytes (PMID 27757991)
